A lipid-related gene of Macaca mulatta (LIPID MAPS Proteome Database).

KEGG pathways: Metabolism of xenobiotics by cytochrome P450
Domains: Aldo/keto reductase; NADP-dependent oxidoreductase domain

Together, these records describe AKR7A2, aldo-keto reductase family 7, member A2 (aflatoxin aldehyde reductase) (Macaca mulatta).